High-throughput cluster 290
Organism: Saccharomyces cerevisiae S288C
Source: YHTP2008, clusters from affinity purification and mass spectrometry

Subunits:
NDT80
UGA1